Organism: Homo sapiens

Regulation collected from pathway and interaction resources:
EGFR (Epidermal growth factor receptor) activates [this gene product] [CancerCellMap, HINT, HPRD, Lit-BM-17, NetPath, PhosphoPoint, SIGNOR, SPIKE, SignaLink3, Wang; PMID 9843575, 22973453, 24658140, 25402006, 9737977, 1333047, 10026169, 1333046, 16713569, 23331499]
PAK1 (Serine/threonine-protein kinase PAK 1) activates [this gene product] [Adhesome, HINT, HPRD, HuRI, IntAct, NetPath, PhosphoPoint, SPIKE, Wang; PMID 10026169, 10592173, 11557983, 26186194, 33961781, 35271311, 25416956, 31515488, 32296183, 16713569]
PDGFRB (Platelet-derived growth factor receptor beta) activates [this gene product] [BioGRID, ELM, HINT, HPRD, Lit-BM-17, PhosphoPoint, SIGNOR, SPIKE, SignaLink3, Wang; PMID 11027258, 16636066, 9737977, 10026169, 16713569, 23331499]
EFNB1 (Ephrin-B1) activates [this gene product] [ELM, HPRD, KEGG, SPIKE; PMID 16636066, 11557983, 16713569]
NTRK2 (BDNF/NT-3 growth factors receptor) activates [this gene product] [HPRD, Lit-BM-17, PhosphoPoint, SIGNOR, SPIKE, SignaLink3; PMID 12074588, 16713569, 23331499]
PKN2 (Serine/threonine-protein kinase N2) acts on [this gene product] [CancerCellMap, Cui2007, HPRD, Lit-BM-17, NetPath, PhosphoPoint, SPIKE, Wang; PMID 10026169, 16752908, 16713569]
PTK2 (Focal adhesion kinase 1) activates [this gene product] [Adhesome, HPRD, PhosphoPoint, SPIKE, Wang; PMID 10592173, 11950595, 16713569]
ERBB2 (Receptor tyrosine-protein kinase erbB-2) acts on [this gene product] [DOMINO, HINT, PhosphoPoint, SPIKE; PMID 16273093, 22973453]
ERBB3 (Receptor tyrosine-protein kinase erbB-3) acts on [this gene product] [DOMINO, HINT, PhosphoPoint, SPIKE; PMID 16273093, 22973453]
ERBB4 (Receptor tyrosine-protein kinase erbB-4) acts on [this gene product] [DOMINO, HINT, PhosphoPoint, SPIKE; PMID 16729043, 22973453]
ILK (Scaffold protein ILK) acts on [this gene product] [Adhesome, PhosphoPoint, SPIKE; PMID 10022929, 16713569]
AXL (Tyrosine-protein kinase receptor UFO) acts on [this gene product] [HPRD, InnateDB, PhosphoPoint; PMID 12470648]
BCR (Breakpoint cluster region protein) acts on [this gene product] [PhosphoPoint, SPIKE; PMID 16713569]
DDR1 (Epithelial discoidin domain-containing receptor 1) acts on [this gene product] [DOMINO, HPRD, Lit-BM-17, PhosphoPoint, SPIKE; PMID 16337946]
FGFR1 (Fibroblast growth factor receptor 1) acts on [this gene product] [HPRD, PhosphoPoint; PMID 15117958]
Signalling regulators without a cited paper, each activates [this gene product]: CTTN [KEGG-MEDICUS]; FYN, PDGFB, PDGFD, SRC, YES1 [Wang]
Signalling regulators without a cited paper, each inhibits [this gene product]: RAC1 [Wang]
AR (Androgen receptor) regulates transcription of [this gene product] [HTRIdb; PMID 20610535]
FOXP3 (Forkhead box protein P3) regulates transcription of [this gene product] [HTRIdb; PMID 20554955]
Binding partners, no direction known: ABI1 [Adhesome, HPRD, SPIKE, Wang; PMID 11557983, 26186194, 16713569]; ABI2 [Adhesome, HINT, HPRD, HuRI, IntAct, SPIKE, Wang; PMID 16189514, 26186194, 26871637, 33961781, 25416956, 29892012, 32296183, 16713569]; ABI3 [HuRI, IntAct, Wang; PMID 25416956, 32296183]; ARHGEF7 [Adhesome, HINT, Wang; PMID 26186194, 33961781, 35271311]; ATN1 [HPRD, SPIKE; PMID 16713569]; AXIN1 [HPRD, SPIKE; PMID 11557983, 16713569]; BCAR1 [Adhesome, HuRI, Wang; PMID 20637038]; BCL11A [HuRI, IntAct; PMID 25416956, 32296183]; CBLB [HINT, HPRD, IntAct, SPIKE; PMID 26871637, 33961781, 16189514, 25416956, 16713569]; CD3E [ELM, HINT, HPRD, HuRI, IntAct, LMPID, Lit-BM-17, SPIKE; PMID 17617578, 18644376, 12110186, 32296183, 16713569]; CHN1 [HINT, HuRI, IntAct; PMID 25910212, 21516116, 25416956, 31515488, 32296183]; CPSF6 [HPRD, HuRI, SPIKE; PMID 16189514, 16713569]; CPSF7 [HPRD, HuRI, IntAct, SPIKE; PMID 16189514, 25416956, 16713569]; DLGAP4 [HuRI, IntAct; PMID 32296183]; DNM2 [Adhesome, Wang; PMID 10206341]; DOCK1 [Adhesome, DOMINO, HPRD, Lit-BM-17, SPIKE, Wang; PMID 11240126, 16713569]; DOK1 [HINT, HPRD, SPIKE; PMID 33961781, 9737977, 16713569]; EEF1G [HPRD, SPIKE; PMID 16169070, 16713569]; EFNB2 [ELM, HINT, HPRD, IntAct, Lit-BM-17, SPIKE; PMID 15764601, 12206665, 12606549, 16713569]; FAM53C [HuRI, IntAct; PMID 25416956, 32296183]; FASLG [HINT, HuRI, IntAct; PMID 19807924, 32296183]; FXR2 [HPRD, SPIKE; PMID 16189514, 16713569]; FYB1 [HINT, IntAct, Lit-BM-17; PMID 22074159, 25814554]; GAB2 [Cui2007, Wang]; GIT2 [Adhesome, Wang; PMID 26186194]; HNRNPK [HINT, HPRD, SPIKE; PMID 11557983, 16189514, 16713569]; IRS1 [Adhesome, Wang; PMID 9843575]; KIAA1217 [HPRD, SPIKE; PMID 16189514, 16713569]; LCP2 [HINT, HuRI, IntAct, Wang; PMID 26871637, 25416956, 32296183]; LIMS1 [Adhesome, HINT, HPRD, IntAct, Lit-BM-17, SPIKE, Wang; PMID 10022929, 12794636, 15721255, 9843575, 10574708, 16713569]
Binding partners, no direction known: LRRIQ3 [HINT, IntAct; PMID 26871637, 25416956]; LZTS2 [HINT, IntAct; PMID 26871637, 25416956]; MAGEA6 [HuRI, IntAct; PMID 25416956, 32296183]; NCKIPSD [HINT, HPRD, HuRI, IntAct, SPIKE; PMID 33961781, 16189514, 16713569]; NHSL2 [HuRI, IntAct; PMID 32296183]; NPHS1 [HPRD, SPIKE; PMID 16525419, 17145710]; PIK3AP1 [HINT, HuRI; PMID 33961781]; RASSF7 [HINT, IntAct; PMID 33961781, 25416956, 31515488]; RHOU [Adhesome, HINT, IntAct, Lit-BM-17; PMID 15350535, 16752908, 18086875]; SF3B4 [HPRD, HuRI, IntAct, SPIKE; PMID 16189514, 25416956, 32296183, 16713569]; SNX6 [Cui2007, Wang]; SOCS7 [HINT, HuRI, IntAct; PMID 33961781, 32296183]; SORBS1 [Adhesome, Wang; PMID 11557983]; SOS1 [Adhesome, CancerCellMap, Cui2007, HPRD, NetPath, SPIKE, Wang; PMID 10026169, 16713569]; TRIM27 [HuRI, IntAct; PMID 25416956, 32296183]; TRIM41 [HuRI, IntAct; PMID 25416956, 32296183]; TRIP6 [Adhesome, HPRD, HuRI, IntAct, SPIKE; PMID 16189514, 25416956, 31515488, 32296183, 16713569]; VPS37B [HuRI, IntAct; PMID 25416956, 32296183]; WASF1 [HINT, HuRI, IntAct; PMID 33961781, 32296183]; WASL [HINT, IntAct, Wang; PMID 26871637, 33961781, 25416956]; WBP11 [HPRD, SPIKE; PMID 16189514, 16713569]; WIPF1 [HINT, HuRI; PMID 33961781]

Intercellular roles and location: intracellular, intracellular intercellular related
NetPath pathways: Brain-derived neurotrophic factor (BDNF); Epidermal growth factor receptor (EGFR)
SignaLink pathways: Receptor tyrosine kinase

Target: NCK2
Identifier: O43639
Protein name: Cytoplasmic protein NCK2